# ribose 5-phosphate isomerase B
KEGG ortholog K01808
Symbol: rpiB
EC: 5.3.1.6

[Reactions catalysed]
D-Ribose 5-phosphate <=> D-Ribulose 5-phosphate (R01056)
D-Allose 6-phosphate <=> D-Allulose 6-phosphate (R09030)

[Pathways]
Pentose phosphate pathway (map00030)
Fructose and mannose metabolism (map00051)
Carbon fixation in photosynthetic organisms (map00710)
Metabolic pathways (map01100)
Biosynthesis of secondary metabolites (map01110)
Microbial metabolism in diverse environments (map01120)
Carbon metabolism (map01200)
Biosynthesis of amino acids (map01230)

[Modules]
Pentose phosphate pathway (Pentose phosphate cycle) (M00004)
Pentose phosphate pathway, non-oxidative phase, fructose-6P => ribose-5P (M00007)
Reductive pentose phosphate cycle (Calvin cycle) (M00165)

[Functional classification]
Enzymes > 5. Isomerases > 5.3  Intramolecular oxidoreductases > 5.3.1  Interconverting aldoses and ketoses, and related compounds > 5.3.1.6  ribose-5-phosphate isomerase

[Genes in model organisms]
Escherichia coli K-12 MG1655: rpiB
Bacillus subtilis subsp. subtilis 168: ywlF
Mycobacterium tuberculosis H37Rv: rpiB
Synechocystis sp. PCC 6803: rpiB

[Cross-references]
COG: COG0698
GO: 0004751

[References]
Sorensen KI and Hove-Jensen B. Ribose catabolism of Escherichia coli: characterization of the rpiB gene encoding ribose phosphate isomerase B and of the rpiR gene, which is involved in regulation of rpiB expression. J Bacteriol 178:1003-11 (1996) PMID:8576032
Kim C et al. The D-allose operon of Escherichia coli K-12. J Bacteriol 179:7631-7 (1997) PMID:9401019
